A KEGG ortholog group

## Reactions catalysed
  Hydrogen sulfide + 3 NADP+ + 3 H2O <=> Sulfite + 3 NADPH + 3 H+ (R00858)
  Sulfite + 3 NADH + 3 H+ <=> Hydrogen sulfide + 3 NAD+ + 3 H2O (R10146)

## Pathways
  Sulfur metabolism (map00920)
  Metabolic pathways (map01100)
  Microbial metabolism in diverse environments (map01120)

The ortholog described above: anaerobic sulfite reductase subunit A
KEGG ortholog K16950
Symbol: asrA

## Cross-references
  COG: COG1145

## References
  Huang CJ and Barrett EL. Sequence analysis and expression of the Salmonella typhimurium asr operon encoding production of hydrogen sulfide from sulfite. J Bacteriol 173:1544-53 (1991) PMID:1704886
  Hensel M et al. The genetic basis of tetrathionate respiration in Salmonella typhimurium. Mol Microbiol 32:275-87 (1999) doi:10.1046/j.1365-2958.1999.01345.x
